Ortholog: band 4.1-like protein 4A
KEGG ortholog K23962
Symbol: EPB41L4A, NBL4

Functional classification:
KEGG Orthology (KO) > Brite Hierarchies > Protein families: signaling and cellular processes > Domain-containing proteins not elsewhere classified
Domain-containing proteins not elsewhere classified > Other domain-containing proteins > FERM domain-containing proteins

Genes in model organisms:
Homo sapiens (human): EPB41L4A
Mus musculus (house mouse): Epb41l4a
Drosophila melanogaster (fruit fly): CG34347
Rattus norvegicus (rat): Epb41l4a
Danio rerio (zebrafish): epb41l4a

References:
Ishiguro H et al. Isolation and characterization of human NBL4, a gene involved in the beta-catenin/tcf signaling pathway. Jpn J Cancer Res 91:597-603 (2000) doi:10.1111/j.1349-7006.2000.tb00987.x
